Organism: Homo sapiens

Regulation collected from pathway and interaction resources:
- ATG4B (Cysteine protease ATG4B) activates (majority of sources) or inhibits [this gene product] [HINT, HuRI, InnateDB, IntAct, SPIKE; PMID 16704426, 19549685, 20562859, 28287329, 33961781, 35271311, 32296183, 14530254, 20404487]
- NBR1 (Next to BRCA1 gene 1 protein) activates [this gene product] [ELM, HINT, InnateDB, IntAct, SIGNOR, SPIKE; PMID 19250911, 21620860, 20562859, 23022382]
- BNIP3L (BCL2/adenovirus E1B 19 kDa protein-interacting protein 3-like) activates [this gene product] [HuRI, SPIKE; PMID 19363302, 20010802]
- ATG4D (Cysteine protease ATG4D) activates [this gene product] [SPIKE; PMID 19549685]
- hsa-miR-143 targets the mRNA of [this gene product] [miRTarBase; PMID 26349981]
- hsa-miR-155* targets the mRNA of [this gene product] [ncRDeathDB; PMID 20584899]
- hsa-miR-155-5p targets the mRNA of [this gene product] [ncRDeathDB; PMID 20584899]
- hsa-miR-335 targets the mRNA of [this gene product] [ncRDeathDB; PMID 18185580]
- hsa-miR-335* targets the mRNA of [this gene product] [ncRDeathDB; PMID 18185580]
- hsa-miR-374b* targets the mRNA of [this gene product] [ncRDeathDB; PMID 20371350]
- hsa-miR-374b-5p targets the mRNA of [this gene product] [ncRDeathDB; PMID 20371350]
- Binding partners, no direction known: ATG13 [ELM, HINT; PMID 24290141, 31053714, 20562859, 28253953]; ATG14 [ELM, HINT; PMID 30767700]; ATG2A [SPIKE; PMID 20562859]; ATG3 [SPIKE; PMID 20562859]; ATG4A [HuRI, IntAct; PMID 25416956, 32296183]; BECN1 [ELM, HINT; PMID 30767700]; CALCOCO2 [HPRD, HuRI, IntAct, SPIKE; PMID 16189514, 25416956, 32296183, 17145710]; CLINT1 [SPIKE; PMID 20562859]; CLTC [SPIKE; PMID 20562859]; CUL3 [HINT, SPIKE; PMID 20562859, 25684205]; DNAAF4 [SPIKE; PMID 20562859]; DUSP11 [SPIKE; PMID 20562859]; GYS1 [SPIKE; PMID 20562859]; HACD3 [SPIKE; PMID 20562859]; HADHA [SPIKE; PMID 20562859]; HADHB [SPIKE; PMID 20562859]; IPO5 [SPIKE; PMID 20562859]; KBTBD6 [HINT, IntAct, Lit-BM-17, SPIKE; PMID 20562859, 25684205]; KBTBD7 [HINT, IntAct, SPIKE; PMID 20562859, 25684205, 25416956]; KEAP1 [SPIKE; PMID 20562859]; KXD1 [HuRI, IntAct; PMID 21516116, 32296183]; LLGL1 [SPIKE; PMID 20562859]; NCOA7 [IntAct, SPIKE; PMID 20562859]; NEDD4 [HINT, HuRI, SPIKE; PMID 20562859, 29251248]; NEK9 [SPIKE; PMID 20562859]; NIPSNAP1 [SPIKE; PMID 20562859]; NIPSNAP2 [SPIKE; PMID 20562859]; NSMAF [HINT, IntAct, SPIKE; PMID 20562859, 33961781]; OPTN [ELM, HINT, Lit-BM-17; PMID 21617041, 23805866, 37219487]; PIK3CG [SPIKE; PMID 20562859]
- Binding partners, no direction known: PRKAR1A [SPIKE; PMID 20562859]; RAB3GAP1 [SPIKE; PMID 20562859]; RAB3GAP2 [SPIKE; PMID 20562859]; RABGAP1 [HINT, SPIKE; PMID 20562859, 22354992]; RCN2 [HINT, HuRI, IntAct, SPIKE; PMID 20562859, 32296183]; RETREG1 [ELM, HINT; PMID 29867141, 32620754, 26040720, 36949045]; RETREG3 [HINT, HuRI, IntAct; PMID 26040720, 25416956, 29892012, 32296183]; SCYL3 [HuRI, IntAct; PMID 32296183]; STBD1 [HINT, IntAct, SPIKE; PMID 20562859, 33961781]; STRN3 [HuRI, IntAct; PMID 32296183]; TAX1BP1 [HINT, HuRI; PMID 26451915]; TBC1D25 [HINT, HuRI, IntAct; PMID 22354992, 33961781, 32296183]; TBC1D2B [HINT, SPIKE; PMID 20562859, 22354992]; TBC1D5 [ELM, HINT, HuRI, IntAct; PMID 22354992, 32296183]; TMEM160 [SPIKE; PMID 20562859]; TNIP1 [HINT, HuRI, IntAct; PMID 36574265, 25416956, 31515488, 32296183]; TP53INP1 [HuRI, IntAct; PMID 32296183]; WDFY3 [ELM, IntAct, Lit-BM-17; PMID 24668264]; WDR11 [SPIKE; PMID 20562859]; WDR62 [SPIKE; PMID 20562859]; ZBTB22 [HuRI, IntAct; PMID 32296183]

Intercellular roles and location: intracellular
SIGNOR pathways: Autophagy

Target: GABARAPL1
Identifier: Q9H0R8
Protein name: Gamma-aminobutyric acid receptor-associated protein-like 1